Possible Homo sapiens genes, matched automatically to the figure's text: NDUFA13, SRPK1, ADAM10, STAT3, CDH1, CTNNB1

Caption: Role of miRNAs in metastasis of HCC. . 1. To create metastasis, first, cancer cells are separated from the tissue mass with the origin of cancer by ADAM proteins, a family of secretory and membrane metalloproteinases, and SRPK1, which is a splicing factor of SRSF protein kinase 1. They cause the movement and migration of cells removed from tumor tissue in the tumor microenvironment of blood vessels 2. Tumor cells pass through the vessels reach the surrounding healthy tissues and create the characteristics of cancer cells in healthy tissues. 3. Metastasis occurs in distant and nearby tissues.Up-regulation of miR-1296 inhibits hypoxia-promoting effects on metastasis and EMT of HCC cells by targeting SRPK1 gene expression and inhibiting PI3K/AKT signaling pathway activation. Also, Mir-655 inhibits metastasis in HCC cells by directly targeting ADAM10 inhibiting the β-catenin pathway, and downregulating E-cadherin protein expression
Paper: Deciphering the multifaceted role of microRNAs in hepatocellular carcinoma: Integrating literature review and bioinformatics analysis for therapeutic insights. Fereshteh Rahdan, et al. Heliyon. 2024 Oct 30;10(20). PMC11532857, F5
Pathway figure: MiRNAs in metastasis of HCC
